Organism: Homo sapiens
Type: enzyme
EC: 2.4.1.1
General function: Involved in phosphorylase activity
Specific function: Phosphorylase is an important allosteric enzyme in carbohydrate metabolism. Enzymes from different sources differ in their regulatory mechanisms and in their natural substrates. However, all known phosphorylases share catalytic and structural properties.
Domains: Phosphorylase (PF00343)

Reactions
(1,4-alpha-D-glucosyl)(n) + Phosphate = (1,4-alpha-D-glucosyl)(n-1) + Glucose 1-phosphate (experimental data)
reaction R02111 (experimental data)

Associated metabolites
Glucose 1-phosphate; Glycogen; Pyridoxal 5'-phosphate; Adenosine monophosphate; Gluconolactone; Inosinic acid; Glucose 6-phosphate; Phosphate; Amylose

Pathways
Insulin signaling pathway (map04910); Starch and sucrose metabolism (map00500)

Gene Ontology
Biological process: small molecule metabolic process; glucose metabolic process; glycogen catabolic process
Cellular component: cytoplasm; axon
Function: binding; catalytic activity; transferase activity; cofactor binding; pyridoxal phosphate binding; transferase activity, transferring glycosyl groups; transferase activity, transferring hexosyl groups; phosphorylase activity
Molecular function: pyridoxal phosphate binding; drug binding; glycogen phosphorylase activity
Process: metabolic process; primary metabolic process; carbohydrate metabolic process

References
PMID 15489334, PMID 19369195, PMID 17081983, PMID 19413330, PMID 11780052, PMID 18083107, PMID 12665801, PMID 19534553, PMID 3346228, PMID 2615594

Protein: Glycogen phosphorylase, brain form (gene PYGB, UniProt P11216, HMDBP00375, locus 20p11.21)